Enzyme: Transferred to 1.14.18.5
EC 1.14.13.169
Class: Oxidoreductases > Acting on paired donors, with incorporation or reduction of molecular oxygen > With NADH or NADPH as one donor, and incorporation of one atom of oxygen into the other donor

Comment:
  Transferred entry: sphinganine C4-monooxygenase. Now EC 1.14.18.5, sphingolipid C4-monooxygenase

History:
  EC 1.14.13.169 created 2012, deleted 2015
